Possible Homo sapiens genes, matched automatically to the figure's text: CD22, CD72, SYK, BCR, LYN, BLNK, BTK, GRB2, RASGRP3, GC, BCL10, CD19

Caption: The B-cell receptor signaling pathway is enriched in SYK targets in the DG75 Burkitt lymphoma cell line. Representation of the KEGG signaling pathway; SYK targets from the different datasets are in different colors, as indicated in the box (step 2 of the workflow described in B).
Paper: Comparison of SYK Signaling Networks Reveals the Potential Molecular Determinants of Its Tumor-Promoting and Suppressing Functions. Marion Buffard, et al. Biomolecules. 2021 Feb;11(2):308. PMC7923165, F2
Pathway figure: B-cell receptor signaling pathway is enriched in SYK targets in the DG75 Burkitt lymphoma cell line
